pheophytin a synthase (3-hydroxy-3-methylglutaryl-CoA transporter, ?, UniProt Z0Z000)

Organism: not recorded

Reactions catalysed:
Chlorophyll a + 3 Hydrogen Ion => pheophytin a + Magnesium

Function:
3-hydroxy-3-methylglutaryl-CoA transporter is a predicted transporter localized to the mitochondria inner membrane that is theorized to import 3-hydroxy-3-methylglutaryl-CoA into the mitochondrial matrix from the cytosol.